EC 3.2.1.14: chitinase (BRENDA) (part 14 of 18)
Reaction: Random hydrolysis of N-acetyl-beta-D-glucosaminide (1->4)-beta-linkages in chitin and chitodextrins

Staufenberger, T.; Imhoff, J.F.; Labes, A. First crenarchaeal chitinase found in Sulfolobus tokodaii (2012), Microbiol. Res., 167, 262-269.
Organisms: Sulfurisphaera tokodaii
Protein: STK_09390 (Q973G3)
Substrates and products: chitin + H2O -> N,N-diacetylchitobiose + N-acetyl-D-glucosamine
KM: for chitin (Km-value for colloidal chitin is 65.9 mg)
Specific activity: 0.075 µmol/min/mg (pH and temperature not specified in the publication, substrate: colloidal chitin)
Subunits: dimer (2 * 77000, SDS-PAGE); dimer (2 * 77700, calculated from sequence)
Molecular weight: 77000 Da (2 * 77000, SDS-PAGE); 77700 Da (2 * 77700, calculated from sequence); 130000 Da (gel filtration)
pH optimum: 2.5
Temperature optimum: 70 °C
pI: 8.32 (calculated from sequence)
Cloning: expression in Escherichia coli
Names used: STK_09390 (locus name)

Garcia-Fraga, B.; da Silva, A.F. Lopez-Seijas, J.; Sieiro, C.: Functional expression and characterization of a chitinase from the marine archaeon Halobacterium salinarum CECT 395 in Escherichia coli (2013), Appl. Microbiol. Biotechnol., 98, 2133-2143.
Organisms: Halobacterium salinarum, Halobacterium salinarum CECT 395
Substrates and products: 4-nitrophenyl beta-N,N',N''-triacetylchitotrioside + H2O -> 4-nitrophenol + N,N',N''-triacetylchitotriose [Halobacterium salinarum, Halobacterium salinarum CECT 395]; 4-nitrophenyl N-acetyl-beta-D-glucosamine + H2O -> p-nitrophenol + N-acetyl-D-glucosamine [Halobacterium salinarum, Halobacterium salinarum CECT 395]; colloidal chitin + H2O -> ? [Halobacterium salinarum, Halobacterium salinarum CECT 395]; crystalline chitin + H2O -> ? [Halobacterium salinarum, Halobacterium salinarum CECT 395]
Metals and ions: Ca2+ (5 mM, 40°C, pH 7.3, 1.18fold activation) [Halobacterium salinarum]; K+ (5 mM, 40°C, pH 7.3, 1.21fold activation) [Halobacterium salinarum]; Mg2+ (5 mM, 40°C, pH 7.3, 1.32fold activation) [Halobacterium salinarum]; NaCl (the enzyme is salt-dependent with its highest activity in the presence of 1.5 M of NaCl, but retains 20% of its activity in the absence of salt) [Halobacterium salinarum]
Inhibitors (-): Mn2+ (5 mM, 40°C, pH 7.3, 81% loss of activity) [Halobacterium salinarum]
Specific activity: 0.513 µmol/min/mg (pH 7.3, 40°C) [Halobacterium salinarum]
Subunits: x * 66500, SDS-PAGE [Halobacterium salinarum]
Molecular weight: 66500 Da [Halobacterium salinarum]
pH optimum: 7.3 (purified recombinant enzyme) [Halobacterium salinarum]
pH range: 6-8 (pH 6.0: about 40% of maximal activity, pH 8.0: about 70% of maximal activity) [Halobacterium salinarum]
Temperature optimum: 40 °C (purified recombinant enzyme, determined in 50 mM TrisHCl buffer at pH 8 with 1.5 M NaCl) [Halobacterium salinarum]
Temperature range: 30-45 °C (30°C: about 50% of maximal activity, 45°C: about 70% of maximal activity) [Halobacterium salinarum]
pH stability: 6.5-8.5 (the enzyme maintains over 90% of its activity after 40 min) [Halobacterium salinarum]
Thermal stability: 30 °C (40 min, 10% loss of activity) [Halobacterium salinarum]; 45 °C (40 min, 35% loss of activity) [Halobacterium salinarum]
Cloning: overexpression in Escherichia coli [Halobacterium salinarum]
Application: degradation (exo-acting enzyme with potential interest regarding the biodegradation of chitin waste or its bioconversion into biologically active products) [Halobacterium salinarum]
Names used: HschiA1 [Halobacterium salinarum]

Chen, L.; Liu, T.; Zhou, Y.; Chen, Q.; Shen, X.; Yang, Q. Structural characteristics of an insect group I chitinase, an enzyme indispensable to moulting (2014), Acta Crystallogr. Sect. D, 70, 932-942.
Organisms: Ostrinia furnacalis
Protein: Q2V6H4
Substrates and products: chitin + H2O -> ? (the enzyme acts from non-reducing ends. Substrate binding structure, overview. The reducing sugar at subsite -1 is in an energetically unfavoured boat conformation, a state that possibly exists just before the completion of catalysis. A hydrophobic plane composed of four surface-exposed aromatic residues is adjacent to the entrance to the substrate-binding cleft)
Function: evolution (the enzyme belongs to the glycosyl hydrolase family 18 (GH18) of chitinases); catalytic domain structure with and without bound substrate, structure comparisons and structure-function relationship, overview; physiological function (the enzyme is essential to moulting)
Variants: E148A (site-directed mutagenesis); E148Q (site-directed mutagenesis); F159A (site-directed mutagenesis); F159A/F194A/W241A/Y290A (site-directed mutagenesis); F159A/Y290A (site-directed mutagenesis); F194A (site-directed mutagenesis); F194A/W241A (site-directed mutagenesis); W241A (site-directed mutagenesis); Y290A (site-directed mutagenesis)
Crystal structure: purified recombinant His6-tagged wild-type enzyme and mutant E148Q unliganded, and wild-type enzyme and mutant E148A in complex with chitobiose and /or chitotriose, hanging drop vapour diffusion method, mixing of 0.001 ml of 10 mg/ml protein in 50 mM HEPES, pH 8.0, and 100 mM NaCl, with 0,001 ml of reservoir solution containing 100 mM HEPES, pH 7.5, 25% w/v PEG 3350 for the wild-type with soaking of crystals in ligand containing solution for the complex crystals, reservori solution containing 5 mM (GlcNAc)6 in 100 mM HEPES, pH 7.9, 23% w/v PEG 3350 and in 100 mM HEPES, pH 8.0, 21% w/v PEG 3350, respectively, for mutant E148A and E148Q, X-ray diffraction structure determination and analysis at 1.7 A and 2.2 A resolution
Cloning: overexpression of C-terminally His6-tagged wild-type and mutant enzymes in Pichia pastoris strain GS115 and secretion to the culture medium
Purification: recombinant His6-tagged wild-type and mutant enzymes from Pichia pastoris strain GS115 culture supernatant by ammonium sulfate fractionation and nickel affinity chromatography
Names used: group I chitinase; OfChtI

Senol, M.; Nadaroglu, H.; Dikbas, N.; Kotan, R. Purification of chitinase enzymes from Bacillus subtilis bacteria TV-125, investigation of kinetic properties and antifungal activity against Fusarium culmorum (2014), Ann. Clin. Microbiol. Antimicrob., 13, 35.
Organisms: Bacillus subtilis, Bacillus subtilis TV-125
Protein: isolated from leaves and root rhizospheres of plants in Turkey [Bacillus subtilis, Bacillus subtilis TV-125]
Natural substrates and products: chitin + H2O -> ? [Bacillus subtilis, Bacillus subtilis TV-125]
Substrates and products: colloidal chitin + H2O -> ? [Bacillus subtilis, Bacillus subtilis TV-125]
Specific activity: 197.1 µmol/min/mg (purified native enzyme, pH 4.0, 50°C, substrate colloidal chitin) [Bacillus subtilis]
Localisation: extracellular [Bacillus subtilis]
pH optimum: 4 [Bacillus subtilis]
pH range: 4-11 (activity range, 71% of maximal activity at pH 11.0) [Bacillus subtilis]
Temperature optimum: 50 °C [Bacillus subtilis]
Purification: native extracellular enzyme 28.4fold by ammonium sulfate fractionation and anion exchange chromatography [Bacillus subtilis]
Names used: poly-beta-1, 4-[2-acetamido-2-deoxy]-delta-glucoside glycanohydrolase [Bacillus subtilis]

Meruvu, H.; Donthireddy, S.R. Purification and characterization of an antifungal chitinase from Citrobacter freundii str. nov. haritD11 (2014), Appl. Biochem. Biotechnol., 172, 196-205.
Organisms: Citrobacter freundii, Citrobacter freundii haritD11
Protein: str. nov. [Citrobacter freundii, Citrobacter freundii haritD11]
Substrates and products: colloidal chitin + H2O -> ? [Citrobacter freundii, Citrobacter freundii haritD11]
Specific activity: 140.6 µmol/min/mg (purified enzyme, pH 8.0, 35°C, substrate colloidal chitin) [Citrobacter freundii]
Function: physiological function (the purified antifungal alkaline chitinase exhibits remarkable antifungal activity against pathogenic fungi Aspergillus flavus MTCC 2798 and Aspergillus niger MTCC 9652) [Citrobacter freundii]
Subunits: x * 64000, SDS-PAGE [Citrobacter freundii]
Molecular weight: 64000 Da (x * 64000, SDS-PAGE) [Citrobacter freundii]
pH optimum: 8 [Citrobacter freundii]
pH range: 5-9.5 (activity range, profile overview) [Citrobacter freundii]
Temperature optimum: 35-40 °C [Citrobacter freundii]
Temperature range: 25-65 °C (activity range, profile overview) [Citrobacter freundii]
pH stability: the purified enzyme is very stable at alkaline pH [Citrobacter freundii]; 5-9.5 (highest stability at pH 8.5, over 80% activity at pH 6.0-9.2, 70% activity remaining at pH 9.5, 25% at pH 5.0, profile overview) [Citrobacter freundii]
Thermal stability: 25-65 °C (highest stability at 40°C, over 80% activity at 25-50°C, 50% activity remaining at 60°C, 30% at 65°C, profile overview) [Citrobacter freundii]
Purification: native enzyme 7.3fold by ammonium sulfate fractionation, dialysis, and gel filtration [Citrobacter freundii]

Shibasaki, H.; Uchimura, K.; Miura, T.; Kobayashi, T.; Usami, R.; Horikoshi, K. Highly thermostable and surfactant-activated chitinase from a subseafloor bacterium, Laceyella putida (2014), Appl. Microbiol. Biotechnol., 98, 7845-7853.
Organisms: Laceyella putida, Laceyella putida JAM FM3001
Protein: isolated from subseafloor core sediment at 0.5 mbsf [Laceyella putida, Laceyella putida JAM FM3001]
Substrates and products: 4-nitrophenyl N,N'-diacetylchitobiose + H2O -> 4-nitrophenol + N,N'-diacetylchitobiose [Laceyella putida, Laceyella putida JAM FM3001]; 4-nitrophenyl N-acetyl-D-glucosamine + H2O -> 4-nitrophenol + N-acetyl-D-glucosamine [Laceyella putida, Laceyella putida JAM FM3001]; colloidal chitin + H2O -> ? [Laceyella putida, Laceyella putida JAM FM3001]
Metals and ions: no significant effect by 2.5 mM of Ca2+, Co2+, Mn2+, Zn2+, Mg2+, and Ni2+. 10 mM each EDTA and EGTA, 5 mM each 1-ethyl-3-dimethyl aminopropylcarbadimide, 2-mercaptoethanol, dithiothreitol, N-ethylmaleimide, 1 mM N-bromosuccinimide, and 0.1 mM 4-chloromercuribenzoate do not essentially inhibit the enzyme [Laceyella putida]
Activators (+): benzalkonium chloride (activates at 0.1% w/v by about 60-200% dependent on the substrate, overview) [Laceyella putida]; N-hexadecyltrimethylammonium chloride (activates at 0.1% w/v by about 60% dependent on the substrate, overview) [Laceyella putida]; SDS (activates at 0.1% w/v by about 60-200% dependent on the substrate, overview) [Laceyella putida]; Triton X-100 (activates at 0.1% w/v by about 60-200% dependent on the substrate, overview) [Laceyella putida]; Tween 80 (activates at 0.1% w/v by about 60-200% dependent on the substrate, overview) [Laceyella putida]
Inhibitors (-): Cu2+ (35% inhibition at 2.5 mM) [Laceyella putida]; Fe3+ (40% inhibition at 2.5 mM) [Laceyella putida]; Hg2+ (42% inhibition at 2.5 mM) [Laceyella putida]; Pd2+ (complete inhibition at 2.5 mM) [Laceyella putida]
Function: evolution (the enzyme belongs to the glycosyl hydrolase family GH 18) [Laceyella putida]
Expression: up-regulated (the enzyme is inducible by adding 0.2% colloidal chitin or or 0.5% N-acetylglucosamine) [Laceyella putida]
Localisation: extracellular [Laceyella putida]
Post-translational modification: proteolytic modification (the enzyme is cleaved at C-terminus of Thr176 after translation. Subsequently, the catalytic domain is dimerized to be active) [Laceyella putida]
Subunits: homodimer (2 * 38000, SDS-PAGE) [Laceyella putida]; the enzyme has a chitin-binding domain and a fibronectin type 3-like domain in the N-terminal region, molecular domain structure, comparisons, overview [Laceyella putida]
Molecular weight: 38000 Da (2 * 38000, SDS-PAGE) [Laceyella putida]; 75000 Da (gel filtration) [Laceyella putida]
pH optimum: 4 [Laceyella putida]
pH range: 2.5-10 (activity range, activity profile overview) [Laceyella putida]
Temperature optimum: 75 °C [Laceyella putida]
pH stability: 3-11 (purified enzyme, 60°C, 1 h, completely stable) [Laceyella putida]
Thermal stability: 50 °C (1 h, 25 mM acetate buffer, pH 5.2, 80% activity remaining after 350 h) [Laceyella putida]; 60 °C (1 h, 25 mM acetate buffer, pH 5.2, 80% activity remaining after 270 h) [Laceyella putida]; 70 °C (1 h, 25 mM acetate buffer, pH 5.2, half-life is 3 days, 80% activity remaining after 100 h) [Laceyella putida]
Cloning: DNA and amino acid sequence determination and analysis, sequence comparison [Laceyella putida]
Purification: native extracellular enzyme from cuture meidum of strain JAM FM3001 by ammonium sulfate fractionation, anion exchange chromatography, dialysis, another step of anion exchange chromatography, hydrophobic interaction chromatography, and ultrafiltration, to homogeneity [Laceyella putida]
Names used: LpChiA [Laceyella putida]

Garcia-Fraga, B.; da Silva, A.; Lopez-Seijas, J.; Sieiro, C. A novel family 19 chitinase from the marine-derived Pseudoalteromonas tunicata CCUG 44952T: heterologous expression, characterization and antifungal activity (2015), Biochem. Eng. J., 93, 84-93.
Organisms: Pseudoalteromonas tunicata, Pseudoalteromonas tunicata CCUG 44952T
Protein: gene Ptchi19 [Pseudoalteromonas tunicata, Pseudoalteromonas tunicata CCUG 44952T]
Substrates and products: 4-nitrophenyl N-acetyl-beta-D-glucosamine + H2O -> 4-nitrophenol + N-acetyl-beta-D-glucosamine (best substrate) [Pseudoalteromonas tunicata, Pseudoalteromonas tunicata CCUG 44952T]; colloidal chitin + H2O -> ? (from crab shell chitin) [Pseudoalteromonas tunicata, Pseudoalteromonas tunicata CCUG 44952T]; crystalline chitin + H2O -> ? (from crab shells) [Pseudoalteromonas tunicata, Pseudoalteromonas tunicata CCUG 44952T]; no activity with 4-nitrophenyl N,N',N''-beta-D-triacetylchitotriose and 4-nitrophenyl N,N'-beta-diacetylchitobiose [Pseudoalteromonas tunicata, Pseudoalteromonas tunicata CCUG 44952T]
Inhibitors (-): Ca2+ (8% inhibition at 5 mM) [Pseudoalteromonas tunicata]; Cd2+ (93% inhibition at 5 mM) [Pseudoalteromonas tunicata]; Cu2+ (complete inhibition at 5 mM) [Pseudoalteromonas tunicata]; Fe2+ (88% inhibition at 5 mM) [Pseudoalteromonas tunicata]; Hg2+ (complete inhibition at 5 mM) [Pseudoalteromonas tunicata]; K+ (10% inhibition at 5 mM) [Pseudoalteromonas tunicata]; Mn2+ (34% inhibition at 5 mM) [Pseudoalteromonas tunicata]; poor inhibition by Mg2+ at 5 mM [Pseudoalteromonas tunicata]; Ni2+ (89% inhibition at 5 mM) [Pseudoalteromonas tunicata]
Specific activity: 16.4 µmol/min/mg (purified recombinant enzyme, pH 7.5, 43°C, substrate crystalline chitin) [Pseudoalteromonas tunicata]; 59.9 µmol/min/mg (purified recombinant enzyme, pH 7.5, 43°C, substrate colloidal chitin) [Pseudoalteromonas tunicata]; 2382 µmol/min/mg (purified recombinant enzyme, pH 7.5, 43°C, substrate 4-nitrophenyl N-acetyl-beta-D-glucosamine) [Pseudoalteromonas tunicata]
Function: evolution (the enzyme belongs to the glycosyl hydrolase family GH19) [Pseudoalteromonas tunicata]; physiological function (the enzyme exhibits antifungal activity against phytopathogenic and human pathogenic fungi) [Pseudoalteromonas tunicata]
Subunits: x * 53500, recombinant enzyme, SDS-PAGE [Pseudoalteromonas tunicata]; multi-domain structure are the domain (D132-A155) where the active site is located, and the domain (A437-W479) that includes a C-terminal carbohydrate-binding module 5 [Pseudoalteromonas tunicata]
Molecular weight: 53500 Da (x * 53500, recombinant enzyme, SDS-PAGE) [Pseudoalteromonas tunicata]
pH optimum: 7.5 (assay at) [Pseudoalteromonas tunicata]
pH range: 6-9.5 (recombinant enzyme, activity range) [Pseudoalteromonas tunicata]
Temperature optimum: 45 °C [Pseudoalteromonas tunicata]
Temperature range: 20-50 °C (recombinant enzyme, activity range) [Pseudoalteromonas tunicata]
Cloning: gene Ptchi19, DNA and amino acid sequence determination and analysis, expression in Eschereichia coli [Pseudoalteromonas tunicata]
Purification: recombinant enzyme 8.2fold from Escherichia coli [Pseudoalteromonas tunicata]
Application: pharmacology (since the enzyme exhibits antifungal activity against phytopathogenic and human pathogenic fungi, it can be used as an alternative biofungicide) [Pseudoalteromonas tunicata]
Names used: Ptchi19p [Pseudoalteromonas tunicata]

Babashpour, S.; Aminzadeh, S.; Farrokhi, N.; Karkhane, A.; Haghbeen, K. Characterization of a chitinase (Chit62) from Serratia marcescens B4A and its efficacy as a bioshield against plant fungal pathogens (2012), Biochem. Genet., 50, 722-735.
Organisms: Serratia marcescens, Serratia marcescens B4A
Protein: E5FGC5 [Serratia marcescens, Serratia marcescens B4A]
Reaction and mechanism: chitopentaose + H2O = chitobiose + chitotriose (double displacement reaction mechanism, overview) [Serratia marcescens]
Natural substrates and products: chitin + H2O -> ? [Serratia marcescens, Serratia marcescens B4A]
Substrates and products: colloidal chitin + H2O -> ? [Serratia marcescens, Serratia marcescens B4A]
KM: Michaelis-Menten kinetics, 3.30 mg/ml with colloidal chitin, pH 6.0, 50°C, recombinant enzyme [Serratia marcescens]
Function: evolution (phylogenetic analysis reveals the possibility of horizontal gene transfer between bacteria, viruses, and insects. The Chit62 enzyme is clearly grouped with other bacterial chitinases, but with a clear distinction from previously reported Serratia marcescens) [Serratia marcescens]; physiological function (the active enzyme shows biocontrol features against fungal phytopathogens) [Serratia marcescens]
Localisation: extracellular (the enzyme contains a 25 amino acid signal peptide and is secreted) [Serratia marcescens]
Subunits: x * 62000, recombinant His6-tagged enzyme, SDS-PAGE [Serratia marcescens]
Molecular weight: 62000 Da (x * 62000, recombinant His6-tagged enzyme, SDS-PAGE) [Serratia marcescens]
pH optimum: 6 [Serratia marcescens]
pH range: 4-10 (activity range, over 50% of maximal activity at pH 5.0-8.0) [Serratia marcescens]
Temperature optimum: 55 °C [Serratia marcescens]
Temperature range: 15-85 °C (activity range, over 50% activity at 30-60°C) [Serratia marcescens]
pI: 6.35 (sequence calculation) [Serratia marcescens]
pH stability: 4-9 (purified enzyme, 50°C, 1 h, over 50% activity remaing within this range, completely stable at pH 6.0-8.0) [Serratia marcescens]
Thermal stability: 50 °C (purified enzyme, pH 6.0, completely stable up to for 20 min) [Serratia marcescens]
Cloning: DNA and amino acid sequence determination and analysis, phylogenetic tree, recombinant expression of His6-tagged enzyme in Escherichia coli strain BL21 (DE3) [Serratia marcescens]
Purification: recombinant His6-tagged enzyme 5fold from Escherichia coli strain BL21 (DE3) by nickel affinity chromatography and dialysis [Serratia marcescens]
Names used: Chit62 [Serratia marcescens]

Liang, T.W.; Hsieh, T.Y.; Wang, S.L. Purification of a thermostable chitinase from Bacillus cereus by chitin affinity and its application in microbial community changes in soil (2014), Bioprocess Biosyst. Eng., 37, 1201-1209.
Organisms: Bacillus cereus, Bacillus cereus TKU028
Protein: isolated from Tamsui mangrove river sediment in Taiwan [Bacillus cereus, Bacillus cereus TKU028]
Substrates and products: alpha-type chitin + H2O -> ? (99% of the activity with colloidal chitin) [Bacillus cereus, Bacillus cereus TKU028]; alpha-type chitosan + H2O -> ? (98% deacetylated, 18% of the activity with colloidal chitin) [Bacillus cereus]; beta-type chitin + H2O -> ? (best substrate, 148% of the activity with colloidal chitin) [Bacillus cereus]; beta-type chitosan + H2O -> ? (98% deacetylated, 26% of the activity with colloidal chitin) [Bacillus cereus]; chitosan + H2O -> ? (60-95% deacetylated, 24-36% of the activity with colloidal chitin) [Bacillus cereus, Bacillus cereus TKU028]; colloidal chitin + H2O -> ? [Bacillus cereus, Bacillus cereus TKU028]; glycol chitosan + H2O -> ? (83% of the activity with colloidal chitin) [Bacillus cereus, Bacillus cereus TKU028]; substrate specificity, overview. No activity with carboxymethyl cellulose [Bacillus cereus, Bacillus cereus TKU028]
Metals and ions: Mg2+ (slight activation) [Bacillus cereus]; no effects by Ca2+ and Fe2+, and poor effects by Tween 20, Tween 40, and Triton X-100 at 0.5-2% [Bacillus cereus]
Activators (+): SDS (activates 35% at 0.5%) [Bacillus cereus]
Inhibitors (-): Ba2+ (slight inhibition) [Bacillus cereus]; EDTA (slight inhibition) [Bacillus cereus]; Mn2+ (slight inhibition) [Bacillus cereus]; PMSF (slight inhibition) [Bacillus cereus]; Zn2+ (slight inhibition) [Bacillus cereus]
Specific activity: 2.397 µmol/min/mg (purified native enzyme, pH 7.0, 37°C, affinity purification method) [Bacillus cereus]; 6.463 µmol/min/mg (purified native enzyme, pH 7.0, 37°C, anion exchange purification method) [Bacillus cereus]
Function: physiological function (chitinolytic enzymes attack chitin contained in the cell walls of plant pathogenic fungi and then impair the growth of fungi living in soil. Biodegradation of shrimp head powder by the chitinase of Bacillus cereus TKU028 is conducive to the growth of strain TKU028 and the coexisting bacteria) [Bacillus cereus]
Expression: up-regulated (the enzyme is induced by chitin) [Bacillus cereus]
Localisation: extracellular [Bacillus cereus]
Source tissue: culture condition:chitin-grown cell (with shrimp head powder as the sole carbon/nitrogen source) [Bacillus cereus]
Subunits: x * 40000, SDS-PAGE [Bacillus cereus]; tryptic peptide mapping and comparison with the exochitinase from Bacillus cereus ATCC14579 [Bacillus cereus]
Molecular weight: 40000 Da (x * 40000, SDS-PAGE) [Bacillus cereus]
pH optimum: 5 [Bacillus cereus]
pH range: 3-10 (activity range, profile overview) [Bacillus cereus]
Temperature optimum: 60 °C [Bacillus cereus]
Temperature range: 25-75 °C (activity range, profile overview) [Bacillus cereus]
pH stability: 3 (purified native enzyme, 60 min, inactivation) [Bacillus cereus]; 3.5 (purified native enzyme, 60 min, 30% activity remaining) [Bacillus cereus]; 4-9 (purified native enzyme, 60 min, completely stable) [Bacillus cereus]; 10 (purified native enzyme, 60 min, 30% activity remaining) [Bacillus cereus]
Thermal stability: 60 °C (purified native enzyme, 60 min, stable up to) [Bacillus cereus]; 70 °C (purified native enzyme, 60 min, inactivation) [Bacillus cereus]
Purification: native extracellular enzyme 11.5fold and 10.4fold, respectively, by ammonium sulfate fractionation, colloidal chitin adsorption, dialysis and ammonium sulfate precipitation, or anion exchange chromatography and ammonium sulfate precipitation [Bacillus cereus]
Application: agriculture (chitin and chitinolytic bacteria addition can reduce the population of fungal plant pathogens in soil and enhance the growth of plants. In this biocontrol and environmental bioremediation, communities of soil bacteria and the addition of chitinous materials play an important role) [Bacillus cereus]; environmental protection (chitin and chitinolytic bacteria addition can reduce the population of fungal plant pathogens in soil and enhance the growth of plants. In this biocontrol and environmental bioremediation, communities of soil bacteria and the addition of chitinous materials play an important role) [Bacillus cereus]
Names used: TKU028 chitinase [Bacillus cereus]

Laribi-Habchi, H.; Dziril, M.; Badis, A.; Mouhoub, S.; Mameri, N. Purification and characterization of a highly thermostable chitinase from the stomach of the red scorpionfish Scorpaena scrofa with bioinsecticidal activity toward cowpea weevil Callosobruchus maculatus (Coleoptera: Bruchidae) (2012), Biosci. Biotechnol. Biochem., 76, 1733-1740.
Organisms: Scorpaena scrofa
Natural substrates and products: chitin + H2O -> ?
Substrates and products: 4-nitrophenyl beta-N,N',N'',N'''-tetraacetylchitotetraoside + 3 H2O -> 4-nitrophenol + 2 N,N'-diacetylchitobiose; 4-nitrophenyl beta-N,N',N''-triacetylchitotrioside + H2O -> ?; 4-nitrophenyl beta-N,N'-diacetylchitobioside + H2O -> 4-nitrophenol + N,N'-diacetylchitobiose; chitotriose + H2O -> ?; colloidal chitin + H2O -> ?; glycol chitin + H2O -> ?; glycol chitosan + H2O -> ?; the enzyme hydrolyzes randomly beta-14,-N-acetylglucosamine linkages in the chitin polymer, and preferentially hydrolyzes the second glycosidic link from the nonreducing end of the N-acetylglucosamine oligomers
Metals and ions: Co2+ (highl activating at 2 mM, Co2+ stabilizes the purified enzyme)
Inhibitors (-): 4-chloromercuribenzoate (complete inhibition); Hg+ (complete inhibition); Hg2+ (complete inhibition); N-ethylmaleimide (complete inhibition)
KM: Michaelis-Menten kinetics; 0.419 mM for colloidal chitin (pH 5.0, 37°C)
kcat: 5.33 s-1 for colloidal chitin (pH 5.0, 37°C)
Specific activity: 6.51 µmol/min/mg (purified enzyme, pH 5.0, 37°C, substrate colloidal chitin)
Function: evolution (the enzyme belongs to the glycosyl hydrolase family GH18); physiological function (the chitinase from the stomach of the red scorpionfish Scorpaena scrofa has bioinsecticidal activity toward cowpea weevil Callosobruchus maculatus)
Localisation: extracellular
Source tissue: stomach
Subunits: monomer (1 * 50103, mass spectrometry, 1 * 50000, SDS-PAGE)
Molecular weight: 50000 Da (gel filtration); 50103 Da (1 * 50103, mass spectrometry, 1 * 50000, SDS-PAGE)
pH optimum: 5
pH range: 2-11 (activity range, profile overview)
Temperature optimum: 80 °C
Temperature range: 40-100 °C (over 50% activity in this range, profile overview)
pH stability: 2 (purified enzyme, 60°C, 48 h, loss of 25% activity); 3-7 (purified enzyme, 60°C, 48 h, completely stable at); 8 (purified enzyme, 60°C, 48 h, loss of 20% activity); 9 (purified enzyme, 60°C, 48 h, loss of 30% activity)
Thermal stability: 70 °C (purified enzyme, pH 5.0, with 2 mM Co2+: completely stable for 10 h, half-life is 18 h, about 10% activity remaining after 24 h, without Co2+: completely stable for 6 h, half-life is 14 h, inactivation after 20 h); 80 °C (purified enzyme, pH 5.0, with 2 mM Co2+: completely stable for 4 h, half-life is 12 h, inactivation after 16 h, without Co2+: completely stable for 2 h, half-life is 10 h, inactivation after 18 h); 90 °C (purified enzyme, pH 5.0, with 2 mM Co2+: completely stable for 2 h, half-life is 8 h, inactivation after 12 h, without Co2+: half-life is 6 h, inactivation after 14 h); 100 °C (purified enzyme, pH 5.0, with 2 mM Co2+: half-life is 4 h, inactivation after 6 h, without Co2+: half-life is 2 h, inactivation after 8 h)
Stability: Co2+ stabilizes the purified enzyme
Purification: native extracellular enzyme 162.75fold from stomach to homogeneity by ammonium sulfate fractionation, gel filtration, and anion exchange chromatography
Application: agriculture (the enzyme might be used in biotechnological strategies of insect management for stored cowpeas)
Names used: SsChi50

Huang, L.; Shizume, A.; Nogawa, M.; Taguchi, G.; Shimosaka, M. Heterologous expression and functional characterization of a novel chitinase from the chitinolytic bacterium Chitiniphilus shinanonensis (2012), Biosci. Biotechnol. Biochem., 76, 517-522.
Organisms: Chitiniphilus shinanonensis, Chitiniphilus shinanonensis SAY3
Protein: GCM10007860_07700 (F8WSQ0), F8WSQ1, F8WSQ2, GCM10007860_07730 (F8WSQ3), GCM10007860_07740 (F8WSQ4) (GCM10007860_07700 (F8WSQ0): gene chiC encoded in the chiCDEFG operon; F8WSQ1: gene chiD encoded in the chiCDEFG operon; F8WSQ2: gene chiE encoded in the chiCDEFG operon; GCM10007860_07730 (F8WSQ3): gene chiF encoded in the chiCDEFG operon; GCM10007860_07740 (F8WSQ4): gene chiG encoded in the chiCDEFG operon) [Chitiniphilus shinanonensis, Chitiniphilus shinanonensis SAY3]
Substrates and products: 4-nitrophenyl beta-N,N',N''-triacetylchitotrioside + H2O -> ? [Chitiniphilus shinanonensis, Chitiniphilus shinanonensis SAY3]; 4-nitrophenyl beta-N,N'-diacetylchitobioside + H2O -> ? [Chitiniphilus shinanonensis, Chitiniphilus shinanonensis SAY3]; 4-nitrophenyl beta-N,N'-diacetylchitobioside + H2O -> 4-nitrophenol + N,N'-diacetylchitobiose [Chitiniphilus shinanonensis, Chitiniphilus shinanonensis SAY3]; colloidal chitin + H2O -> chitobiose + D-glucosamine (from crab shell) [Chitiniphilus shinanonensis]; colloidal chitin + H2O -> N-acetyl-beta-D-glucosamine + ? (from crab shell; product: isozyme ChiG shows unique activity and completely splits the dimer into monomers) [Chitiniphilus shinanonensis]; no activity with colloidal chitin [Chitiniphilus shinanonensis, Chitiniphilus shinanonensis SAY3]; endochitinase that cleaves oligosaccharides with three or more N-acetyl-beta-D-glucosamine monomers, no activity with 4-nitrophenyl N-acetylglucosamine [Chitiniphilus shinanonensis, Chitiniphilus shinanonensis SAY3]; endochitinase that cleaves oligosacchrides with three or more N-acetyl-beta-D-glucosamine monomers, no activity with 4-nitrophenyl N-acetylglucosamine [Chitiniphilus shinanonensis, Chitiniphilus shinanonensis SAY3]; endochitinase, isozyme ChiG shows unique activity and completely splits the dimer into monomers, no activity with 4-nitrophenyl N-acetylglucosamine [Chitiniphilus shinanonensis, Chitiniphilus shinanonensis SAY3]; the recombinant isozyme ChiF has no chitinolytic activity [Chitiniphilus shinanonensis, Chitiniphilus shinanonensis SAY3]; N,N',N'',N''', N''''-pentaacetylchitopentaose + H2O -> 5 N-acetyl-D-glucosamine [Chitiniphilus shinanonensis]; N,N',N'',N''',N''''-pentaacetylchitopentaose + H2O -> N,N'-diacetylchitobiose + GlcNAc [Chitiniphilus shinanonensis, Chitiniphilus shinanonensis SAY3]; N,N',N'',N'''-tetraacetylchitotetraose + 3 H2O -> 4 N-acetyl-beta-D-glucosamine [Chitiniphilus shinanonensis]; N,N',N''-triacetylchitotriose + 2 H2O -> 3 N-acetyl-D-glucosamine [Chitiniphilus shinanonensis, Chitiniphilus shinanonensis SAY3]; N,N'-diacetylchitobiose + H2O -> 2 acetyl-D-glucosamine [Chitiniphilus shinanonensis]; partially N-acetylated chitosan + H2O -> ? [Chitiniphilus shinanonensis, Chitiniphilus shinanonensis SAY3]
Function: evolution (the enzyme belongs to the glycosyl hydrolase family GH18) [Chitiniphilus shinanonensis]; evolution (the enzymes of the operon chiCDEFG belong to the glycosyl hydrolase family GH18, while chiF encodes a polypeptide with two chitin-binding domains, but no catalytic domain) [Chitiniphilus shinanonensis]; metabolism (the isozymes encoded by chiCDEFG operon act in a cooperative manner in chitin degradation) [Chitiniphilus shinanonensis]
Subunits: x * 54400, recombinant enzyme, SDS-PAGE [Chitiniphilus shinanonensis]; x * 74400, recombinant enzyme, SDS-PAGE [Chitiniphilus shinanonensis]; x * 80800, recombinant enzyme, SDS-PAGE [Chitiniphilus shinanonensis]; isozyme domain structures, overview [Chitiniphilus shinanonensis]
Molecular weight: 54400 Da (x * 54400, recombinant enzyme, SDS-PAGE) [Chitiniphilus shinanonensis]; 74400 Da (x * 74400, recombinant enzyme, SDS-PAGE) [Chitiniphilus shinanonensis]; 80800 Da (x * 80800, recombinant enzyme, SDS-PAGE) [Chitiniphilus shinanonensis]
pH optimum: 5 [Chitiniphilus shinanonensis]
Temperature optimum: 40 °C [Chitiniphilus shinanonensis]; 43 °C [Chitiniphilus shinanonensis]; 45 °C [Chitiniphilus shinanonensis]; 55 °C [Chitiniphilus shinanonensis]
Cloning: gene chiC, DNA and amino acid sequence determination and analysis, recombinant expression of N-terminally His-tagged enzyme in Escherichia coli strain BL21(DE3), subcloning in Escherichia coli strain DH5alpha [Chitiniphilus shinanonensis]; gene chiD, DNA and amino acid sequence determination and analysis, recombinant expression of N-terminally His-tagged enzyme in Escherichia coli strain BL21(DE3), subcloning in Escherichia coli strain DH5alpha [Chitiniphilus shinanonensis]; gene chiE, DNA and amino acid sequence determination and analysis, recombinant expression of N-terminally His-tagged enzyme in Escherichia coli strain BL21(DE3), subcloning in Escherichia coli strain DH5alpha [Chitiniphilus shinanonensis]; gene chiF, DNA and amino acid sequence determination and analysis, recombinant expression of N-terminally His-tagged enzyme in Escherichia coli strain BL21(DE3), subcloning in Escherichia coli strain DH5alpha [Chitiniphilus shinanonensis]; gene chiG, DNA and amino acid sequence determination and analysis, recombinant expression of N-terminally His-tagged enzyme in Escherichia coli strain BL21(DE3), subcloning in Escherichia coli strain DH5alpha [Chitiniphilus shinanonensis]
Purification: recombinant His-tagged enzyme from Escherichia coli strain BL21(DE3) by affinity chromatography [Chitiniphilus shinanonensis]
Names used: ChiC [Chitiniphilus shinanonensis]; ChiD [Chitiniphilus shinanonensis]; ChiE [Chitiniphilus shinanonensis]; ChiF [Chitiniphilus shinanonensis]; ChiG [Chitiniphilus shinanonensis]